Organism: Mus musculus
Source: CORUM 5.0

Subunits:
Axin1
Lamtor1
Lamtor2
Lamtor3
Lamtor4
Lamtor5
Prkaa1
Prkab1
Prkag1
Stk11

Complex: Ragulator-AXIN/LKB1-AMPK complex